# mmu-miR-93-5p (part 1 of 2)

Organism: Mus musculus
Source: DIANA-TarBase

Targets supported by Electrophoretic Mobility Shift Assay; qPCR; Western Blot (1):
- Sp7 (Sp7 transcription factor 7)

Targets supported by HITS-CLIP (6123):
0610030E20Rik, 1110004F10Rik, 1600012H06Rik, 1600014C10Rik, 1700010I14Rik, 1700025G04Rik, 1700066M21Rik, 1810030O07Rik, 2310057M21Rik, 2410004B18Rik, 2510002D24Rik, 2510009E07Rik, 2510039O18Rik, 2700049A03Rik, 2900026A02Rik, 3425401B19Rik, 4833420G17Rik, 4921524J17Rik, 4930453N24Rik, 4930503L19Rik, 4930523C07Rik, 5031439G07Rik, 5730409E04Rik, 5730455P16Rik, 6030458C11Rik,
9930111J21Rik1, 9930111J21Rik2, A130010J15Rik, A930004D18Rik, Aaas, Aacs, Aadac, Aagab, Aak1, Aamp, Aar2, Aars1, Aars2, Aasdh, Aasdhppt, Aass, Aatf, Abat, Abca1, Abca5, Abca6, Abcb11, Abcb4, Abcb7, Abcb8,
Abcc1, Abcc2, Abcc3, Abcc4, Abcc5, Abcd1, Abcd3, Abce1, Abcf1, Abcf2, Abcg1, Abcg2, Abcg3, Abhd10, Abhd13, Abhd14b, Abhd17a, Abhd18, Abhd2, Abhd4, Abi1, Abi2, Abl1, Abl2, Ablim1,
Abr, Abracl, Abraxas1, Abraxas2, Acaa1a, Acaa2, Acacb, Acad11, Acad8, Acads, Acadsb, Acadvl, Acap2, Acap3, Acat1, Acat2, Acat3, Acbd3, Acbd5, Acbd7, Acd, Ace, Acer2, Acin1, Ackr5,
Acly, Acmsd, Aco2, Acot13, Acot2, Acot8, Acot9, Acox1, Acox2, Acp2, Acp5, Acsf2, Acsl1, Acsl4, Acsm3, Acsm5, Acss3, Acta2, Actb, Actg1, Actl6a, Actn1, Actn2, Actn4, Actr10,
Actr1a, Actr1b, Actr2, Actr3, Actr6, Actr8, Acvr1, Acvr1b, Acvr2a, Adam10, Adam17, Adam19, Adam1a, Adam22, Adam8, Adam9, Adamts1, Adamts6, Adamtsl3, Adar, Adarb1, Adcy3, Adcy5, Adcy7, Add1,
Adgra2, Adgra3, Adgre5, Adgrf5, Adgrg1, Adgrl1, Adh1, Adh5, Adipor1, Adipor2, Adk, Adm, Adnp, Adnp2, Adpgk, Adprh, Adprhl1, Adprm, Adrb1, Adsl, Adss1, Aebp2, Afdn, Aff1, Aff3,
Aff4, Afg2a, Afg3l1, Afg3l2, Aftph, Agap2, Agbl5, Agfg1, Agfg2, Agl, Ago1, Ago3, Ago4, Agpat4, Agpat5, Agtrap, Agxt2, Ahctf1, Ahcyl1, Ahcyl2, Ahdc1, Ahnak, Ahr, Ahsa1, AI182371,
Aida, Aifm1, Aim2, Aip, Ajuba, Ak3, Akap1, Akap10, Akap11, Akap13, Akap17b, Akap6, Akap8, Akap9, Akirin2, Akr1a1, Akr1c14, Akr1c18, Akr1c20, Akr1c6, Akr1d1, Akt1, Akt2, Akt3, Aktip,
Alad, Alcam, Aldh1a7, Aldh1b1, Aldh1l1, Aldh2, Aldh3a2, Aldh4a1, Aldh5a1, Aldh6a1, Aldh7a1, Aldh8a1, Aldoa, Aldob, Alg10, Alg11, Alg13, Alg14, Alg2, Alkbh1, Alkbh5, Alkbh8, Alox5ap, Alox8, Alpk2,
Alpk3, Als2, Alyref, Alyref2, Amacr, Amd1, Amdhd1, Amer1, Amfr, Amigo2, Ammecr1, Ammecr1l, Amot, Ampd3, Amz2, Anapc1, Anapc11, Anapc13, Anapc2, Anapc4, Anapc5, Anapc7, Angel2, Angptl2, Angptl3,
Angptl4, Ank1, Ank2, Ankfy1, Ankib1, Ankle2, Ankmy2, Ankra2, Ankrd10, Ankrd11, Ankrd12, Ankrd17, Ankrd23, Ankrd27, Ankrd28, Ankrd33b, Ankrd40, Ankrd44, Ankrd46, Ankrd52, Ankrd6, Ankrd9, Anks1, Anks4b, Anln,
Ano6, Anp32a, Anp32b, Anpep, Antxr2, Anxa1, Anxa11, Anxa2, Anxa3, Anxa4, Anxa5, Anxa6, Anxa7, Aopep, Aox1, Aox3, Ap1ar, Ap1b1, Ap1g1, Ap1m1, Ap1s1, Ap1s2, Ap2a2, Ap2b1, Ap3b1,
Ap3d1, Ap3m1, Ap3s2, Ap4b1, Ap4e1, Ap5m1, Apaf1, Apba1, Apbb1ip, Apbb2, Apbb3, Apc, Apeh, Apex1, Aph1b, Aplp2, Apoa1, Apob, Apobec3, Apoc1, Apoc2l, Apof, Apoh, Apom, Apool,
App, Appbp2, Appl1, Appl2, Aqp1, Aqp9, Aqr, Ar, Araf, Arap1, Arap2, Arb2a, Arel1, Arf1, Arf4, Arf6, Arfgap1, Arfgef1, Arfgef2, Arhgap1, Arhgap10, Arhgap12, Arhgap15, Arhgap18, Arhgap19,
Arhgap20, Arhgap22, Arhgap24, Arhgap25, Arhgap26, Arhgap29, Arhgap35, Arhgap42, Arhgap45, Arhgap5, Arhgap9, Arhgdia, Arhgef1, Arhgef10, Arhgef10l, Arhgef11, Arhgef12, Arhgef17, Arhgef18, Arhgef3, Arhgef37, Arhgef6, Arhgef7, Arid1a, Arid1b,
Arid2, Arid3a, Arid4a, Arid4b, Arid5b, Arih1, Ark2c, Ark2n, Arl14ep, Arl2bp, Arl4a, Arl4c, Arl5a, Arl5b, Arl6ip1, Arl6ip5, Arl6ip6, Arl8a, Arl8b, Armc1, Armc8, Armcx1, Armh3, Arnt, Arpc1a,
Arpc2, Arpc4, Arpc5, Arpp19, Arrb1, Arrdc3, Art1, Art3, Arvcf, Asah1, Asah2, Asap1, Asap2, Asb11, Asb2, Asb3, Asb8, Ascc2, Ascc3, Asf1a, Asgr2, Ash1l, Ash2l, Asns, Asph,
Aspm, Aspscr1, Asxl1, Asxl2, Atad1, Atad2, Atad3a, Atad5, Ate1, Atf1, Atf2, Atf4, Atf6, Atf7, Atf7ip, Atg10, Atg12, Atg13, Atg14, Atg2a, Atg2b, Atg4b, Atg5, Atg9a, Atic,
Atl2, Atl3, Atm, Atmin, Atosa, Atosb, Atp10a, Atp10d, Atp11a, Atp11b, Atp11c, Atp13a3, Atp1a1, Atp1a2, Atp1b1, Atp1b3, Atp2a2, Atp2b1, Atp2b4, Atp2c1, Atp5f1a, Atp5f1b, Atp5f1c, Atp5f1d, Atp5f1e,
Atp5pb, Atp6ap1, Atp6ap2, Atp6v0a1, Atp6v0b, Atp6v0c, Atp6v0d1, Atp6v0e, Atp6v1a, Atp6v1b2, Atp6v1c1, Atp6v1h, Atp8a1, Atp8b2, Atp8b4, Atp9b, Atr, Atrip, Atrn, Atrx, Atxn1, Atxn10, Atxn1l, Atxn2, Atxn2l,
Atxn3, Atxn7, Atxn7l1, Atxn7l3, AU022252, AU040320, Auh, Aunip, Aup1, Aurkb, Avl9, AW209491, AW549877, Axin1, Axin2, Axl, Azin1, B230219D22Rik, B4galnt1, B4galt1, B4galt5, B4galt7, Babam1, Babam2, Bacc1,
Bach2, Bag2, Bag3, Bag6, Bahd1, Bak1, Bambi, Banf1, Batf3, Bax, Baz1a, Baz1b, Baz2a, Baz2b, Bbc3, Bbln, Bbs12, Bbs7, Bbx, BC004004, BC005537, BC028528, BC029722, BC037034, BC055324,
Bcam, Bcap31, Bcar1, Bcar3, Bcas3, Bcat1, Bccip, Bckdha, Bckdk, Bcl10, Bcl11a, Bcl11b, Bcl2, Bcl2l1, Bcl2l11, Bcl2l13, Bcl2l2, Bcl6, Bcl9, Bclaf1, Bclaf3, Bcor, Bcorl1, Bcs1l, Bdp1,
Bend4, Bend5, Best3, Bet1, Bet1l, Bfar, Bhlhb9, Bhlhe40, Bhlhe41, Bhmt2, Bicd2, Bicra, Bicral, Birc3, Birc5, Birc6, Bkgd, Blcap, Blm, Blmh, Bloc1s5, Bloc1s6, Bltp1, Bltp2, Bltp3b,
Bmp1, Bmp2k, Bmpr1a, Bms1, Bnip2, Bnip3l, Bod1, Bpnt2, Bptf, Braf, Brap, Brd1, Brd2, Brd3, Brd4, Brd7, Brd8, Brd9, Brdt, Brip1, Brix1, Brms1l, Brpf1, Brwd1, Brwd3,
Bscl2, Bsg, Btaf1, Btbd10, Btbd7, Btbd8, Btg1, Btg2, Btg3, Btla, Btrc, Bub1, Bub1b, Bzw1, Bzw2, C1d, C1galt1, C1qa, C1qbp, C1qc, C1s1, C2cd5, C3, C4b, C4bp,
C6, C87436, C8a, C9orf72, Ca3, Ca4, Cab39, Cab39l, Cabin1, Cacfd1, Cacna1a, Cacna1c, Cacna1d, Cacna2d1, Cacnb2, Cacul1, Cad, Cadm4, Calcrl, Calm1, Calm2, Calr, Calr3, Calu, Camk1,
Camk1d, Camk2d, Camk2n1, Camk4, Caml, Camsap2, Camta1, Camta2, Cand2, Cant1, Canx, Cap1, Capn15, Capn2, Capns1, Caprin1, Capza2, Capzb, Carm1, Cars1, Casc3, Casd1, Cask, Caskin2, Casp2,
Casp3, Casp6, Casp8, Casp8ap2, Casq2, Cast, Castor2, Casz1, Cat, Cav1, Cav2, Cavin4, Cbarp, Cbfa2t2, Cbfb, Cbl, Cblb, Cbll1, Cbr4, Cbx2, Cbx4, Cbx5, Cbx6, Cbx8, Cc2d1b,
Ccar1, Ccar2, Ccdc117, Ccdc126, Ccdc141, Ccdc146, Ccdc174, Ccdc18, Ccdc186, Ccdc25, Ccdc47, Ccdc50, Ccdc6, Ccdc71l, Ccdc82, Ccdc88a, Ccdc88c, Ccdc93, Ccdc97, Ccdc9b, Ccl2, Ccl3, Ccl7, Ccm2, Ccn2,
Ccna2, Ccnb2, Ccnd2, Ccnd3, Ccndbp1, Ccne1, Ccne2, Ccng1, Ccng2, Ccnh, Ccni, Ccnj, Ccnk, Ccnl1, Ccnt1, Ccnt2, Ccny, Ccpg1, Ccr4, Ccr5, Ccr7, Ccsap, Ccser2, Cct2, Cct3,
Cct4, Cct5, Cct6a, Cct7, Cct8, Ccz1, Cd101, Cd163, Cd164, Cd180, Cd1d1, Cd2, Cd200, Cd200r1, Cd226, Cd247, Cd274, Cd28, Cd2ap, Cd2bp2, Cd300a, Cd300lb, Cd302, Cd38, Cd3e,
Cd3g, Cd4, Cd44, Cd47, Cd5, Cd53, Cd72, Cd79b, Cd81, Cd82, Cd83, Cd84, Cd93, Cdadc1, Cdc123, Cdc14a, Cdc14b, Cdc16, Cdc20, Cdc23, Cdc25a, Cdc27, Cdc37, Cdc37l1, Cdc42ep2,
Cdc42ep4, Cdc42se1, Cdc42se2, Cdc50a, Cdc5l, Cdc6, Cdc7, Cdc73, Cdca2, Cdca4, Cdca7, Cdca7l, Cdca8, Cdh8, Cdip1, Cdk1, Cdk11b, Cdk12, Cdk13, Cdk14, Cdk16, Cdk17, Cdk18, Cdk19, Cdk2,
Cdk2ap2, Cdk4, Cdk5r1, Cdk6, Cdk8, Cdkal1, Cdkn1a, Cdkn1b, Cdkn2aip, Cdkn2c, Cdkn2d, Cdr2, Cds2, Cebpa, Cebpd, Cebpz, Cecr2, Celf1, Celf2, Celsr1, Cemip2, Cenpc1, Cenpe, Cenpf, Cenph,
Cenpi, Cenpl, Cenpw, Cep104, Cep120, Cep128, Cep170, Cep192, Cep290, Cep350, Cep41, Cep43, Cep44, Cep55, Cep57, Cep76, Cep83, Cep97, Cercam, Cerk, Cers2, Cers4, Cers6, Cert1, Ces1b,
Ces1g, Ces2a, Cetn2, Cfap36, Cfap97, Cfl1, Cfl2, Cflar, Cggbp1, Cgrrf1, Chchd1, Chchd2, Chchd3, Chchd4, Chd1, Chd2, Chd4, Chd6, Chd7, Chd8, Chd9, Chek2, Cherp, Chfr, Chic1,
Chic2, Chid1, Chlsn, Chm, Chmp1a, Chmp1b, Chmp1b2, Chmp2a, Chmp2b, Chordc1, Chp1, Chrac1, Chst14, Chst15, Chst2, Chsy1, Chtf8, Chuk, Ciao1, Ciart, Cib1, Cibar1, Cic, Cinp, Cip2a,
Cipc, Cirbp, Cisd1, Cisd2, Cish, Cited2, Ckap2, Ckap2l, Ckap5, Cks1b, Clasp1, Clasp2, Clasrp, Clcc1, Clcf1, Clcn3, Clcn5, Clcn7, Cldn1, Cldn12, Cldn2, Cldn4, Cldnd1, Clec16a, Clec2i,
Clec4d, Clic1, Clic4, Clic5, Clint1, Clip1, Clip3, Clk1, Clk2, Clk3, Clk4, Cln8, Clock, Clp1, Clpb, Clpp, Clptm1, Clpx, Clspn, Cltc, Clu, Cluh, Clybl, Cmah, Cmbl,
Cmpk1, Cmtm6, Cmtm8, Cmtr1, Cmya5, Cnbp, Cndp2, Cnep1r1, Cnih1, Cnksr1, Cnn2, Cnn3, Cnnm3, Cnot1, Cnot10, Cnot12, Cnot2, Cnot4, Cnot6, Cnot6l, Cnot7, Cnot8, Cnot9, Cnp, Cnst,
Cntnap1, Cntrl, Coa4, Coa5, Coa7, Coasy, Cobll1, Cog1, Cog3, Cog5, Cog6, Cog8, Col1a2, Col4a2, Col4a5, Col6a1, Col6a2, Colec10, Colgalt1, Commd10, Comt, Copa, Copb1, Copb2, Copg1,
Copg2, Cops2, Cops3, Cops4, Cops5, Cops7a, Cops8, Coq10a, Coq2, Coq3, Coq5, Coq6, Coq7, Coq8a, Coq9, Corin, Coro1a, Coro1b, Coro1c, Coro6, Cotl1, Cox10, Cox14, Cox15, Cox17,
Cox6b1, Cox7a2, Cox8a, Cp, Cpap, Cpd, Cpeb2, Cpeb3, Cpeb4, Cplane1, Cpm, Cpne1, Cpne3, Cpox, Cpped1, Cps1, Cpsf1, Cpsf2, Cpsf3, Cpsf4, Cpsf6, Cpsf7, Cpt1a, Cpt2, Cr1l,
Cracr2a, Cramp1, Creb1, Creb3l2, Creb5, Crebbp, Crebl2, Crebrf, Crebzf, Creg1, Crem, Crim1, Crip2, Cript, Crk, Crlf3, Crnkl1, Crot, Crtap, Crtc2, Cry2, Cryab, Crybg1, Crybg2, Crybg3,
Cryl1, Cs, Csde1, Cse1l, Csf1, Csf1r, Csf2rb, Csf2rb2, Csf3r, Csk, Csnk1d, Csnk1g1, Csnk1g2, Csnk1g3, Csnk2a1, Csnk2a2, Csnk2b, Cspg4, Cspp1, Csrnp1, Cst3, Cstf2, Cstf2t, Cstf3, Ctbs,
Ctc1, Ctcf, Ctdsp2, Ctdspl, Ctdspl2, Cth, Ctif, Ctla2a, Ctla4, Ctnna1, Ctnna3, Ctnnb1, Ctnnbl1, Ctnnd1, Ctps1, Ctr9, Ctsa, Ctsb, Ctsc, Ctsd, Ctsh, Ctss, Cttnbp2, Cul1, Cul2,
Cul3, Cul4a, Cul5, Cul7, Cuta, Cutc, Cux1, Cwc15, Cwc22, Cwf19l2, Cx3cr1, Cxadr, Cxcl1, Cxcl12, Cxcl16, Cxcr4, Cxxc1, Cxxc5, Cyb561d1, Cyb5b, Cyb5r1, Cyb5r3, Cybb, Cyc1, Cyfip1,
Cyfip2, Cyld, Cyp1a2, Cyp20a1, Cyp26b1, Cyp27a1, Cyp2c23, Cyp2c29, Cyp2c37, Cyp2c50, Cyp2d10, Cyp2d22, Cyp2d26, Cyp2d9, Cyp2e1, Cyp2f2, Cyp2r1, Cyp39a1, Cyp3a11, Cyp4b1, Cyp4f13, Cyp51, Cyp7a1, Cyp8b1, Cyria,
Cyrib, Cyth1, Cyth2, Cyth3, Cytip, Cyyr1, Czib, D030056L22Rik, D16Ertd472e, D5Ertd579e, Daam1, Dab2, Dact1, Dad1, Dag1, Dagla, Daglb, Dalrd3, Dand5, Dap, Dap3, Dapk1, Dapk2, Dapk3, Dars1,
Dazap1, Dazap2, Dbf4, Dbp, Dbt, Dcaf1, Dcaf10, Dcaf11, Dcaf12, Dcaf13, Dcaf15, Dcaf17, Dcaf5, Dcaf6, Dcaf7, Dcaf8, Dcakd, Dcbld1, Dck, Dclk2, Dcp1a, Dcp2, Dctd, Dctn1, Dctn2,
Dctn3, Dctn4, Dcun1d3, Dda1, Ddb1, Ddc, Ddhd1, Ddhd2, Ddi2, Ddias, Ddit4, Ddr1, Ddx1, Ddx17, Ddx23, Ddx24, Ddx39a, Ddx39b, Ddx3x, Ddx3y, Ddx42, Ddx46, Ddx5, Ddx54, Ddx56,
Ddx6, Decr1, Decr2, Dedd, Def6, Def8, Degs1, Dele1, Dennd10, Dennd11, Dennd1a, Dennd1b, Dennd1c, Dennd2b, Dennd2c, Dennd2d, Dennd4a, Dennd4b, Dennd4c, Dennd5a, Dennd5b, Dennd6a, Depdc5, Deptor, Derl1,
Derl2, Derpc, Desi1, Desi2, Det1, Dffa, Dgat1, Dgat2, Dgcr8, Dgka, Dgkd, Dgke, Dgkh, Dgkq, Dgkz, Dglucy, Dguok, Dhcr24, Dhdh, Dhrs7, Dhx15, Dhx16, Dhx29, Dhx30, Dhx32,
Dhx33, Dhx36, Dhx37, Dhx40, Dhx58, Dhx9, Diablo, Diaph1, Diaph2, Diaph3, Dicer1, Dido1, Dio1, Dip2a, Dip2b, Dip2c, Dipk1a, Dipk2a, Dis3l, Dis3l2, Dkc1, Dlat, Dlc1, Dld, Dlg1,
Dlg3, Dlg5, Dlst, Dmac2l, Dmd, Dmtf1, Dmxl2, Dnaaf9, Dnaja2, Dnaja4, Dnajb1, Dnajb11, Dnajb12, Dnajb14, Dnajb4, Dnajb5, Dnajb6, Dnajb9, Dnajc1, Dnajc10, Dnajc11, Dnajc13, Dnajc14, Dnajc15, Dnajc16,
Dnajc18, Dnajc21, Dnajc24, Dnajc28, Dnajc3, Dnajc5, Dnajc7, Dnajc9, Dnase1l3, Dnm1l, Dnm2, Dnmbp, Dnmt1, Dnmt3a, Dock1, Dock10, Dock11, Dock2, Dock4, Dock5, Dock7, Dock8, Dock9, Dohh, Dop1a,
Dot1l, Dpagt1, Dpf2, Dpf3, Dph1, Dph2, Dph5, Dph6, Dpm1, Dpm3, Dpp3, Dpp4, Dpp8, Dpp9, Dpy19l1, Dpy19l4, Dpyd, Dpys, Dpysl2, Dr1, Dram2, Drap1, Drg1, Drg2, Drosha,
Dsc2, Dse, Dsel, Dsp, Dst, Dstn, Dstyk, Dtl, Dtnbp1, Dtx3l, Dus1l, Dus2, Dus4l, Dusp1, Dusp10, Dusp11, Dusp16, Dusp3, Dusp4, Dusp5, Dusp6, Dusp7, Dut, Dvl1, Dym,
Dync1h1, Dync1i2, Dync1li1, Dync1li2, Dync2h1, Dynll1, Dynll2, Dynlrb1, Dynlt2b, Dynlt3, Dyrk1a, Dyrk1b, Dyrk2, Dyrk3, Dysf, E2f1, E2f2, E2f3, E2f5, E2f7, E2f8, Ebag9, Ebna1bp2, Ebpl, Ecd,
Ece1, Ech1, Echs1, Eci2, Ecm1, Ecpas, Ect2, Edc3, Edc4, Edem1, Edem3, Ednra, Edrf1, Eed, Eef1a1, Eef1akmt1, Eef1akmt2, Eef1akmt4, Eef1b2, Eef2, Eefsec, Eeig1, Eepd1, Efcab14, Efhd2,
Efl1, Efr3a, Eftud2, Egfr, Egln1, Egln3, Egr1, Egr2, Egr3, Ehbp1, Ehd2, Ehd3, Ehmt1, Ehmt2, Ei24, Eif1a, Eif1ax, Eif1b, Eif2a, Eif2ak1, Eif2ak3, Eif2ak4, Eif2b2, Eif2b3, Eif2b4,
Eif2b5, Eif2s1, Eif3a, Eif3b, Eif3c, Eif3d, Eif3e, Eif3i, Eif3k, Eif3l, Eif3m, Eif4a1, Eif4a2, Eif4a3, Eif4e, Eif4e2, Eif4e3, Eif4ebp1, Eif4ebp2, Eif4g1, Eif4g2, Eif4g3, Eif4h, Eif5, Eif5b,
Eipr1, Elavl1, Elf1, Elf2, Elf4, Elk3, Elk4, Ell, Ell2, Elmo1, Elmod2, Elmod3, Eloa, Elovl2, Elovl5, Elovl6, Elovl7, Elp1, Elp2, Elp5, Emb, Emc10, Emc2, Emc3, Emilin1,
Eml4, Emsy, Enc1, Endod1, Endog, Eng, Enkd1, Eno3, Enoph1, Enpp3, Enpp4, Enpp5, Ensa, Entpd1, Entpd5, Entpd7, Entr1, Eomes, Ep300, Ep400, Epas1, Epb41, Epb41l4b, Epc1, Epc2,
Epcip, Epha4, Ephx1, Ephx2, Epm2aip1, Eppin, Eppk1, Eprs1, Eps15, Eps15l1, Eral1, Erap1, Erbb3, Erbb4, Erbin, Erc1, Ercc6, Ercc6l, Ercc6l2, Erg28, Ergic1, Ergic2, Ergic3, Erhrt-ps, Eri1,
Erlin1, Erlin2, Ermp1, Ern1, Ero1a, Ero1b, Erp29, Errfi1, Esam, Esco2, Esd, Esf1, Esyt1, Esyt2, Etaa1, Etf1, Etfb, Etfbkmt, Etfdh, Etnk1, Etnk2, Ets1, Ets2, Etv3, Etv6,
Evi2, Exo1, Exoc1, Exoc2, Exoc4, Exoc5, Exoc6, Exoc6b, Exoc8, Exosc10, Exosc4, Exosc5, Exosc7, Ext1, Extl3, Eya3, Ezh1, Ezh2, F2r, F2rl2, F3, F5, Faah, Fabp1, Fabp5,
Fadd, Fads2, Faf1, Faf2, Fah, Fahd1, Faim, Fam107b, Fam111a, Fam114a2, Fam117b, Fam120a, Fam120b, Fam133b, Fam13b, Fam168a, Fam168b, Fam174b, Fam193a, Fam199x, Fam20a, Fam216a, Fam219b, Fam221a, Fam222b,
Fam234a, Fam32a, Fam3c, Fam43a, Fam53a, Fam53b, Fam53c, Fam72a, Fam76b, Fam78a, Fam8a1, Fam91a1, Fam98a, Fancc, Fanci, Far1, Fars2, Fasl, Fasn, Fastkd2, Fastkd5, Fat1, Fbln2, Fbp1, Fbrs,
Fbrsl1, Fbxl14, Fbxl17, Fbxl20, Fbxl3, Fbxl4, Fbxl5, Fbxl8, Fbxl9, Fbxo10, Fbxo11, Fbxo21, Fbxo25, Fbxo28, Fbxo3, Fbxo30, Fbxo32, Fbxo33, Fbxo34, Fbxo4, Fbxo40, Fbxo42, Fbxo45, Fbxo48, Fbxo5,
Fbxo8, Fbxo9, Fbxw11, Fbxw2, Fbxw7, Fcgr1, Fcgr2b, Fcho1, Fcho2, Fchsd2, Fech, Fem1b, Fem1c, Fen1, Fermt2, Fermt3, Fetub, Fez2, Fga, Fgd4, Fgd6, Fgf1, Fgf13, Fgf2, Fgfr1op2,
Fgfr4, Fgfrl1, Fggy, Fgl2, Fh1, Fhip1b, Fhip2a, Fhip2b, Fibp, Ficd, Fig4, Fign, Filip1, Filip1l, Fip1l1, Fis1, Fitm2, Fiz1, Fjx1, Fkbp11, Fkbp15, Fkbp1a, Fkbp3, Fkbp7, Fkbp8,
Fkrp, Fktn, Fli1, Flii, Flna, Flnb, Flnc, Flot1, Flrt2, Flt1, Flt4, Flvcr2, Fmnl1, Fmnl2, Fmnl3, Fmo3, Fmr1, Fn1, Fnbp1, Fnbp1l, Fnbp4, Fndc3a, Fndc3b, Fnip1, Fnip2,
Fnta, Focad, Fos, Fosb, Fosl1, Fosl2, Foxa1, Foxj2, Foxj3, Foxk1, Foxk2, Foxn2, Foxn3, Foxo1, Foxo3, Foxo4, Foxp1, Foxq1, Foxred1, Fpgs, Fpgt, Frat2, Frg1, Frmd4b, Frmd5,
Frmd8, Frrs1, Frs2, Fry, Fryl, Fsaf1, Fsd1l, Fstl1, Ftcd, Ftsj1, Fubp1, Fubp3, Fundc2, Fuom, Furin, Fus, Fxr1, Fxr2, Fxyd1, Fxyd5, Fyb1, Fyco1, Fyn, Fzd6, Fzd7,
G2e3, G3bp1, G3bp2, G6pc1, G6pc3, G6pdx, Gab1, Gab2, Gabarapl1, Gabbr2, Gabpb1, Gabpb2, Gabrr2, Galc, Galk2, Galm, Galnt1, Galnt10, Galnt12, Galnt2, Galnt3, Gan, Ganab, Ganc, Gapvd1,
Garem1, Garin3, Garre1, Gart, Gas2l3, Gas7, Gask1a, Gata3, Gata6, Gatad2a, Gatad2b, Gatb, Gatd1, Gatd3a, Gatm, Gba2, Gbe1, Gbf1, Gbp2, Gbp2b, Gbp5, Gbp8, Gc, Gcc2, Gcfc2,
Gch1, Gclc, Gcn1, Gcnt1, Gcnt2, Gcsh, Gdf11, Gdi1, Gdi2, Gemin7, Gemin8, Gen1, Get1, Get4, Gfi1, Gfm1, Gfm2, Gfpt1, Gga2, Gga3, Ggact, Ggnbp2, Ghitm, Ghr, Gid4,
Gid8, Gigyf2, Gimap1, Gimap3, Gimap4, Gimap6, Gimap8, Ginm1, Gins1, Git2, Gjb1, Gla, Glce, Gldc, Glg1, Glipr1, Glmn, Glmp, Glod4, Glrx, Gls, Gls2, Glt8d1, Glud1, Glul,
Glyr1, Gm11837, Gm12185, Gm20390, Gm20547, Gm20604, Gm20695, Gm20716, Gm21969, Gm21985, Gm21992, Gm28035, Gm28635, Gm37240, Gm38431, Gm42878, Gm45234, Gm45713, Gm45837, Gm49027, Gm49336, Gm49339, Gm49356, Gm49368, Gm49369,
Gm49388, Gm52968, Gm5431, Gmeb2, Gmip, Gmnn, Gmpr2, Gmps, Gna11, Gna13, Gnai2, Gnai3, Gnaq, Gnas, Gnb1, Gnb2, Gnb4, Gnb5, Gne, Gng12, Gnl1, Gnl3, Gnl3l, Gnpat, Gnpda1,
Gnpda2, Gnptab, Gns, Golga1, Golga2, Golga4, Golga7, Golgb1, Golm1, Golph3, Golph3l, Golt1b, Gon4l, Gorasp2, Gosr1, Got1, Got2, Gpalpp1, Gpam, Gpat3, Gpat4, Gpatch11, Gpatch2, Gpatch2l, Gpatch8,
Gpbp1, Gpcpd1, Gpd1l, Gpd2, Gpi1, Gpkow, Gpm6b, Gpn3, Gpnmb, Gpr107, Gpr132, Gpr137b, Gpr146, Gpr157, Gpr160, Gpr171, Gpr174, Gpr183, Gpr34, Gpr68, Gprin3, Gpsm2, Gpt, Gpt2, Gramd1a,
Gramd1b, Gramd1c, Gramd2b, Gramd4, Grap2, Grb14, Grb2, Grcc10, Greb1l, Grhpr, Grina, Grk2, Grk5, Grn, Grpel1, Grsf1, Gse1, Gsn, Gspt1, Gss, Gsta3, Gsta4, Gstcd, Gstm6, Gstm7,
Gstt2, Gtf2a1, Gtf2e1, Gtf2e2, Gtf2f1, Gtf2h1, Gtf2h2, Gtf2h4, Gtf2h5, Gtf2i, Gtf3a, Gtf3c1, Gtf3c2, Gtf3c3, Gtf3c4, Gtf3c6, Gtpbp2, Gucd1, Gucy1a1, Gucy1b1, Guf1, Gulo, Gxylt1, Gyg1, Gys1,
Gys2, Gzma, Gzmb, H1f0, H2-DMa, H2-K1, H2ac11, H2bc8, H3c11, H3c14, H3c6, H3c8, H3f3a, H3f3b, H6pd, Habp4, Hacl1, Hadh, Hadha, Hadhb, Hagh, Hal, Hand2, Hao1, Hapstr1,
Harbi1, Hars2, Haspin, Hat1, Haus1, Haus3, Haus6, Haus8, Hbegf, Hbp1, Hbs1l, Hc, Hccs, Hcfc1, Hcfc1r1, Hcfc2, Hcls1, Hdac2, Hdac3, Hdac4, Hdac6, Hdac7, Hdgf, Hdgfl3, Hdhd2,
Hdhd5, Hdlbp, Heatr3, Heatr5a, Heatr5b, Heatr6, Heca, Hectd1, Hectd2, Hectd4, Heg1, Helb, Hells, Helz, Helz2, Hemk1, Hemk2, Herc1, Herc2, Herc4, Herpud1, Herpud2, Hes1, Hfe, Hgd,
Hgs, Hibch, Hif1a, Hinfp, Hint1, Hint2, Hint3, Hip1, Hip1r, Hipk1, Hipk2, Hipk3, Hira, Hivep1, Hivep2, Hivep3, Hjurp, Hjv, Hk1, Hk2, Hlf, Hltf, Hmbox1, Hmces, Hmg20a,
Hmg20b, Hmga2, Hmgb2, Hmgcl, Hmgcr, Hmgcs1, Hmgcs2, Hmgxb4, Hmox2, Hnrnpa0, Hnrnpa2b1, Hnrnpab, Hnrnpc, Hnrnpdl, Hnrnph2, Hnrnph3, Hnrnpl, Hnrnpll, Hnrnpm, Hnrnpr, Hnrnpu, Hnrnpul1, Hnrnpul2, Homer1, Hook1,
Hook3, Hp, Hp1bp3, Hpd, Hpf1, Hpgd, Hpn, Hprt1, Hps1, Hps3, Hps4, Hps5, Hpse, Hpx, Hr, Hrg, Hs2st1, Hs3st3b1, Hs6st1, Hsd11b1, Hsd17b10, Hsd17b11, Hsd17b12, Hsd17b13, Hsd17b4,
Hsd17b7, Hsd3b3, Hsd3b7, Hsdl2, Hsf2, Hsf4, Hsp90ab1, Hsp90b1, Hspa14, Hspa1b, Hspa2, Hspa4, Hspa4l, Hspa5, Hspa9, Hspb6, Hspb7, Hspd1, Hspg2, Htatsf1, Htra1, Htt, Huwe1, Hyal2, Hycc1,
Hycc2, Hyou1, Iars1, Iars2, Iba57, Ibtk, Ice1, Icos, Id2, Id3, Ide, Idh3g, Ier3, Ier5, Iffo2, Ifih1, Ifitm3, Ifnar2, Ifngr1, Ifngr2, Ifrd2, Ift122, Ift140, Ift20, Ift46,
Ift57, Ift70b, Igf1, Igf1r, Igf2bp2, Igf2r, Igfbp1, Igfbp4, Igfbp7, Igsf3, Igsf9b, Igtp, Ik, Ikbkg, Ikzf1, Ikzf2, Ikzf4, Ikzf5, Il10, Il10rb, Il12rb2, Il15ra, Il16, Il1r1, Il1rn,
Il21, Il21r, Il24, Il2ra, Il2rb, Il6ra, Il6st, Il7r, Ildr1, Ilf2, Ilf3, Ilk, Ilrun, Immt, Imp3, Impa2, Impact, Impdh1, Inafm2, Inca1, Inf2, Ing2, Ing4, Inhca, Inip,
Ino80, Ino80c, Ino80d, Inpp1, Inpp4a, Inpp4b, Inpp5d, Inpp5f, Inpp5k, Inppl1, Insig1, Insig2, Insr, Ints10, Ints12, Ints13, Ints2, Ints3, Ints4, Ints5, Ints6, Ints6l, Ints7, Ints8, Invs,
Ipcef1, Ipmk, Ipo11, Ipo4, Ipo5, Ipo7, Ipo9, Ipp, Ippk, Iqgap1, Iqgap2, Iqsec1, Irag2, Irak3, Irak4, Ireb2, Irf1, Irf2bp2, Irf2bpl, Irf4, Irf9, Irgm1, Irgm2, Irs1, Irs2,
Isca1, Isg20l2, Isoc1, Isoc2a, Ist1, Isy1, Isyna1, Itch, Itga4, Itga5, Itga6, Itga7, Itgal, Itgav, Itgb1, Itgb2, Itgb8, Itih1, Itih3, Itih4, Itih5, Itk, Itm2a, Itm2b, Itm2c,
Itpk1, Itpkb, Itpr2, Itpr3, Itprid2, Itpripl2, Itsn1, Itsn2, Ivd, Ivns1abp, Iws1, Jade2, Jade3, Jag1, Jagn1, Jak1, Jak2, Jarid2, Jazf1, Jchain, Jmjd1c, Jmy, Josd1, Jpt1, Jrkl,
Jun, Junb, Jund, Jup, Kank2, Kank3, Kansl1, Kansl1l, Kantr, Kars1, Kat2b, Kat6a, Kat6b, Kat7, Kat8, Katnal1, Katnbl1, Katnip, Kbtbd2, Kbtbd4, Kbtbd7, Kbtbd8, Kcmf1, Kcnb1, Kcnip2,
Kcnj12, Kcnj2, Kcnk3, Kctd10, Kctd12, Kctd12b, Kctd18, Kctd6, Kctd9, Kdelr1, Kdelr2, Kdm1a, Kdm1b, Kdm2a, Kdm2b, Kdm3a, Kdm3b, Kdm4a, Kdm4b, Kdm4c, Kdm5a, Kdm5b, Kdm5c, Kdm6a, Kdm6b,
Kdm7a, Kdr, Kdsr, Keap1, Khdc4, Khdrbs1, Khk, Khnyn, Khsrp, Kidins220, Kif11, Kif13a, Kif14, Kif15, Kif16b, Kif1b, Kif1c, Kif21a, Kif21b, Kif23, Kif2a, Kif3b, Kif4, Kif5b, Kifap3,
Kifbp, Kit, Klb, Klc1, Klf10, Klf11, Klf12, Klf15, Klf2, Klf3, Klf4, Klf6, Klf7, Klf9, Klhdc10, Klhdc3, Klhl15, Klhl18, Klhl2, Klhl20, Klhl24, Klhl28, Klhl3, Klhl30, Klhl42,
Klhl6, Klhl7, Klhl8, Klhl9, Klk10, Klkb1, Klrd1, Kmo, Kmt2a, Kmt2b, Kmt2c, Kmt2e, Kmt5b, Kng1, Knl1, Knstrn, Kntc1, Kplce, Kpna1, Kpna3, Kpna4, Kpna6, Kpnb1, Krabd3, Kras,
Kremen1, Krit1, Krtcap2, Kti12, Ktn1, Kyat1, Kyat3, Kynu, L2hgdh, L3mbtl3, Lactb2, Lag3, Lama5, Lamb2, Lamc1, Lamp1, Lamp2, Lamtor1, Lamtor4, Lancl1, Lancl2, Lancl3, Lap3, Laptm4a, Laptm5,
Larp1, Larp4, Larp4b, Lars2, Las1l, Lat, Lats1, Lbh, Lbr, Lca5, Lck, Lclat1, Lcmt2, Lcn2, Lcorl, Lcp1, Lcp2, Ldah, Ldb1, Ldb3, Ldhd, Ldlr, Ldlrap1, Lef1, Lefty1,
Lemd3, Leng8, Leprot, Letmd1, Lfng, Lgals3, Lgals7, Lgals9, Lgalsl, Lgmn, Lhfp, Lhfpl2, Lias, Lif, Lig1, Lig3, Limch1, Limk1, Lims1, Lims2, Lin52, Lin54, Lin7c, Lin9, Lins1,
Lipa, Litaf, Llgl2, Lman1, Lman2, Lmbr1l, Lmbrd1, Lmbrd2, Lmna, Lmnb1, Lmo4, Lmo7, Lmod2, Lmtk2, Lnpep, Lnpk, Lnx2, Lonp1, Lonp2, Lonrf1, Lonrf3, Lpar6, Lpcat1, Lpcat3, Lpgat1,
Lpin1, Lpin2, Lpl, Lpp, Lpxn, Lratd2, Lrba, Lrch1, Lrch3, Lrch4, Lrif1, Lrig1, Lrig2, Lrp1, Lrp10, Lrp11, Lrp12, Lrp6, Lrp8, Lrpap1, Lrpprc, Lrrc1, Lrrc14, Lrrc14b, Lrrc32,
Lrrc40, Lrrc42, Lrrc4c, Lrrc58, Lrrc8a, Lrrc8b, Lrrc8c, Lrrc8d, Lrrcc1, Lrrfip1, Lrrk2, Lsg1, Lsm1, Lsm11, Lsm14a, Lsm14b, Lsm3, Lsm8, Lsmem1, Lsr, Lss, Lta4h, Ltap1, Ltbp1, Ltbp4,
Ltn1, Luc7l2, Luc7l3, Lurap1l, Luzp1, Ly6a, Ly75, Ly9, Lyrm9, Lyset, Lyst, Lzts2, M6pr, Macf1, Macrod1, Macroh2a1, Mad2l1, Madd, Maf, Maf1, Mafg, Maged1, Magi1, Magi3, Magoh,
Magt1, Mak16, Mal2, Malsu1, Malt1, Maml1, Maml2, Maml3, Man1a, Man1a2, Man2a1, Man2b2, Manea, Manf, Maob, Map1a, Map1b, Map1lc3a, Map1lc3b, Map1s, Map2k1, Map2k3, Map2k4, Map2k7, Map3k1,
Map3k11, Map3k12, Map3k13, Map3k14, Map3k2, Map3k20, Map3k3, Map3k4, Map3k5, Map3k7, Map3k8, Map4, Map4k3, Map4k4, Map4k5, Map7, Map7d1, Map9, Mapk1, Mapk14, Mapk1ip1l, Mapk3, Mapk6, Mapk8ip3, Mapk9,
Mapkap1, Mapkapk2, Mapkapk5, Mapkbp1, Mapre2, Mapre3, Marc2, Marchf2, Marchf5, Marchf6, Marchf7, Marcks, Marcksl1, Marf1, Mark2, Mark3, Mars1, Mars2, Masp2, Mast2, Mast3, Mast4, Mastl, Mat1a, Mat2a,
Mat2b, Matr3, Mau2, Mavs, Mbd1, Mbd4, Mbd5, Mbd6, Mbip, Mbnl1, Mbnl2, Mboat7, Mbtd1, Mbtps1, Mbtps2, Mcam, Mcc, Mccc1, Mcf2l, Mcfd2, Mcl1, Mcm10, Mcm2, Mcm3, Mcm6,
Mcm7, Mcm9, Mcmbp, Mctp1, Mctp2, Mcub, Mdc1, Mdfic, Mdh1, Mdh2, Mdm2, Mdm4, Mdn1, Mdp1, Me1, Me2, Me3, Meak7, Mecp2, Med1, Med12, Med12l, Med13, Med13l, Med14,
Med15, Med16, Med17, Med18, Med20, Med24, Med26, Med28, Med6, Med7, Mef2a, Mef2c, Mef2d, Meis2, Meis3, Men1, Mepce, Mesd, Metap1, Metap2, Metrn, Metrnl, Mettl18, Mettl21a, Mettl26,
Mettl28, Mettl8, Mettl9, Mex3c, Mfap3, Mff, Mfhas1, Mfn1, Mfn2, Mfsd1, Mfsd11, Mfsd12, Mfsd6, Mga, Mgarp, Mgat1, Mgat2, Mgat5, Mgll, Mgp, Mgrn1, Mgst1, Mia2, Mia3, Mib1,
Mical1, Mical2, Mical3, Micu1, Micu2, Micu3, Mid1ip1, Mideas, Midn, Mief1, Mief2, Mien1, Mier1, Mier2, Mier3, Miga1, Miga2, Mims2, Mindy1, Mindy2, Mink1, Mios, Mis12, Mis18bp1, Miso1,
Mitf, Mki67, Mkln1, Mknk1, Mknk2, Mkrn1, Mkrn2, Mlec, Mlf1, Mlh3, Mlkl, Mllt10, Mllt11, Mllt3, Mllt6, Mlxip, Mlxipl, Mlycd, Mmaa, Mmachc, Mmadhc, Mmd, Mmp15, Mms19, Mms22l,
Mns1, Moap1, Mob1a, Mob1b, Mob2, Mob3a, Mob3b, Mob4, Mocos, Mon2, Morc2a, Morc3, Morf4l2, Mosmo, Mospd2, Mov10, Mpc2, Mpeg1, Mphosph8, Mphosph9, Mpi, Mpp1, Mpp7, Mppe1, Mpst,
Mpv17, Mpzl2, Mpzl3, Mrc1, Mre11a, Mroh1, Mrpl1, Mrpl13, Mrpl15, Mrpl16, Mrpl19, Mrpl20, Mrpl3, Mrpl33, Mrpl34, Mrpl38, Mrpl39, Mrpl41, Mrpl46, Mrpl51, Mrps10, Mrps17, Mrps18b, Mrps22, Mrps24,
Mrps27, Mrps28, Mrps30, Mrps33, Mrps35, Mrps5, Mrps6, Mrps9, Mrs2, Mrtfa, Mrtfb, Ms4a4b, Ms4a4c, Ms4a6b, Ms4a6d, Ms4a7, Msantd4, Msh2, Msh6, Msi2, Msl1, Msl2, Msl3, Msl3l2, Msn,
Msrb1, Msrb2, mt-Co1, mt-Cytb, mt-Nd1, mt-Nd4, mt-Nd5, Mt1, Mta1, Mta3, Mtarc1, Mtbp, Mtch1, Mtch2, Mtcl2, Mtdh, Mtf1, Mtf2, Mtfr1, Mtg1, Mthfd1l, Mthfd2, Mthfr, Mtif2, Mtln,
Mtm1, Mtmr12, Mtmr2, Mtmr3, Mtmr4, Mtmr6, Mtmr7, Mtmr9, Mtnap1, Mtor, Mtpap, Mtpn, Mtr, Mtrex, Mtrr, Mttp, Mturn, Mtx2, Mug1, Mug2, Mup21, Mup7, Mxd1, Mxi1, Myadm,
Myb, Mybl1, Mybpc3, Myc, Mycbp, Mycbp2, Mycn, Myd88, Mydgf, Myh10, Myh11, Myh14, Myh6, Myh7, Myh9, Myl12a, Myl3, Mylip, Mylk, Mynn, Myo10, Myo18a, Myo18b, Myo1b, Myo1c,
Myo1g, Myo5a, Myo6, Myo9a, Myo9b, Myof, Myom1, Myom2, Myorg, Mysm1, N4bp1, N4bp2, N4bp2l1, N4bp2l2, Naa15, Naa16, Naa20, Naa25, Naa30, Naa35, Naa40, Naa50, Naa60, Nab1, Nabp1,
Naca, Nacc2, Nadk, Nadk2, Nae1, Nagk, Naip2, Nampt, Nanos1, Nans, Nap1l1, Nap1l4, Napa, Napepld, Narf, Nasp, Natd1, Nav1, Nav2, Naxd, Naxe, Nbas, Nbea, Nbeal1, Nbeal2,
Nbr1, Ncapd2, Ncapd3, Ncapg, Ncapg2, Ncaph, Ncbp1, Ncbp2as2, Ncdn, Nceh1, Nck1, Nckap1, Nckap1l, Ncln, Ncoa1, Ncoa2, Ncoa3, Ncoa5, Ncoa6, Ncoa7, Ncor1, Ncor2, Ncstn, Ndel1, Ndfip1,
Ndfip2, Ndnf, Ndrg1, Ndrg2, Ndrg3, Ndrg4, Ndst1, Ndufa1, Ndufa10, Ndufa12, Ndufa2, Ndufa5, Ndufa8, Ndufa9, Ndufab1, Ndufaf3, Ndufaf4, Ndufaf6, Ndufb2, Ndufb8, Ndufb9, Ndufc1, Ndufs1, Ndufs2, Ndufs7,
Ndufv2, Nebl, Necap1, Nectin2, Nedd1, Nedd4, Nedd4l, Nedd9, Nek1, Nek2, Nek7, Nek9, Nelfa, Nelfb, Nelfcd, Nemp1, Neo1, Nes, Net1, Neu3, Nfam1, Nfat5, Nfatc1, Nfatc2, Nfatc3
